mt-Tw (MGI:MGI:102471)
Organism: Mus musculus
Type: Gene Ontology causal activity model

Annotated activities:
- mt-Tw acts causally upstream of or within translational elongation [author statement supported by traceable reference: PMID 7332926]
- mt-Tw has triplet codon-amino acid adaptor activity [sequence similarity: PMID 7332926]
Other statements:
- mt-Tw (located in mitochondrion) [author statement supported by traceable reference: PMID 7332926]